Ortholog: serine protease 23
KEGG ortholog K09627
Symbol: PRSS23
EC: 3.4.21.-

Functional classification
* KEGG Orthology (KO) > Brite Hierarchies > Protein families: metabolism > Peptidases and inhibitors
* Peptidases and inhibitors > Serine peptidases > Family S1: chymotrypsin family

Genes in model organisms
* Homo sapiens (human): PRSS23
* Mus musculus (house mouse): Prss23
* Rattus norvegicus (rat): Prss23
* Danio rerio (zebrafish): prss23

References
* Chan HS et al. Serine protease PRSS23 is upregulated by estrogen receptor alpha and associated with proliferation of breast cancer cells. PLoS One 7:e30397 (2012) PMID:22291950
